21-Hydroxy-5beta-pregnane-3,11,20-trione (cpd03258) in ModelSEED biochemistry

formula C21H30O4, charge 0, mass 346.0; SMILES C[C@]12CCC(=O)CC1CC[C@@H]1[C@@H]2C(=O)C[C@]2(C)C(C(=O)CO)CC[C@@H]12; InChIKey ZDUVZJUTJOBJHS-CRQIWHQQSA-N

KEGG C05477

Formed in:
- NAD + 5beta-Pregnane-3alpha,21-diol-11,20-dione <=> NADH + H+ + 21-Hydroxy-5beta-pregnane-3,11,20-trione (rxn03311, EC 1.1.1.50)
- NADP + 5beta-Pregnane-3alpha,21-diol-11,20-dione <=> NADPH + H+ + 21-Hydroxy-5beta-pregnane-3,11,20-trione (rxn03312, EC 1.1.1.50)
Consumed in:
- 21-Hydroxy-5beta-pregnane-3,11,20-trione + A <=> 11-Dehydrocorticosterone + AH2 (rxn06796, EC 1.3.99.6)
- 21-Hydroxy-5beta-pregnane-3,11,20-trione => 2 H+ + 11-Dehydrocorticosterone (rxn15895)